# Acss2, acyl-CoA synthetase short-chain family member 2 (Mus musculus)

Lipid-related gene in the LIPID MAPS Proteome Database (LMP005223). Gene ID 60525. UniProt Q9QXG4.

Synonyms: 1110017C11Rik; ACAS; Acas1; Acas2; AceCS1; Acs1
Alternate names: acetyl-coenzyme A synthetase, cytoplasmic; ACS; aceCS; acetate--CoA ligase; acyl-activating enzyme; acetyl-CoA synthetase 1; acetyl-Coenzyme A synthetase 1 (AMP forming); acetyl-Coenzyme A synthetase 2 (ADP forming); acetyl-Coenzyme A synthetase 2 (AMP forming)
Map Location: 2 2 H2
EC Number: 6.2.1.1
Catalytic Activity: ATP + acetate + CoA = AMP + diphosphate + acetyl-CoA.
Function: Activates acetate so that it can be used for lipid synthesis or for energy generation.
Similarity: Belongs to the ATP-dependent AMP-binding enzyme family. {ECO:0000305}.
Subcellular Location: Cytoplasm {ECO:0000250}.
KEGG pathways: Carbon metabolism; Glycolysis / Gluconeogenesis; Pyruvate metabolism
GO function: acetate-CoA ligase activity (IDA); ATP binding (IEA)
GO process: acetate biosynthetic process (IEA); acetyl-CoA biosynthetic process (IDA); propionate biosynthetic process (IEA)
GO component: cytoplasm (IDA); nucleus (IEA)
Domains: AMP-binding enzyme C-terminal domain; AMP-binding, conserved site; AMP-dependent synthetase/ligase